One subsystem of iDPM21RW: Model of Dolosigranulum pigrum 83VPs KB5 (BioModels MODEL2012220003), a genome-scale metabolic model of Dolosigranulum pigrum: 71 reactions and 61 genes.

1. Acetylornithine deacetylase, EC 3.5.1.14, 3.5.1.16
   N2-Acetyl-L-ornithine + H2O -> Acetate + L Ornithine  (cytosol)
   Genes: WP_143333712.1

2. Acyl Carrier Protein Synthase, EC 3.6.1.-
   Coenzyme A + H2O -> 2 H+ + Pantetheine 4'-phosphate + Adenosine 3',5'-bisphosphate  (cytosol)
   Genes: WP_143333461.1

3. Adenylate kinase, EC 2.7.4.3
   AMP + ATP <-> 2 ADP  (cytosol)
   Genes: WP_004635009.1

4. N-acetylglucosamine-6-phosphate deacetylase, EC 3.5.1.25
   N-Acetyl-D-glucosamine 6-phosphate + H2O -> Acetate + D-Glucosamine 6-phosphate  (cytosol)
   Genes: WP_143333661.1

5. Phosphoglucosamine mutase, EC 5.4.2.10
   D-Glucosamine 1-phosphate <-> D-Glucosamine 6-phosphate  (cytosol)
   Genes: WP_004636952.1

6. AICART2, EC 6.3.4.23
   5-Amino-1-(5-Phospho-D-ribosyl)imidazole-4-carboxamide + ATP + Formate -> ADP + 5-Formamido-1-(5-phospho-D-ribosyl)imidazole-4-carboxamide + Phosphate  (cytosol)

7. IMP cyclohydrolase, EC 2.1.2.3, 3.5.4.10
   H2O + IMP <-> 5-Formamido-1-(5-phospho-D-ribosyl)imidazole-4-carboxamide  (cytosol)

8. 2-Oxogluterate dehydrogenase, EC 1.2.4.2, 1.8.1.4, 2.3.1.61, 1.2.1.52
   2-Oxoglutarate + Coenzyme A + Nicotinamide adenine dinucleotide -> CO2 + Nicotinamide adenine dinucleotide - reduced + Succinyl-CoA  (cytosol)
   Genes: WP_111950218.1

9. Arginine deiminase, EC 3.5.3.6
   L-Arginine + H2O -> L-Citrulline + Ammonium  (cytosol)
   Genes: WP_112778765.1

10. Ornithine carbamoyltransferase, EC 2.1.3.3
   Carbamoyl phosphate + Ornithine <-> L-Citrulline + H+ + Phosphate  (cytosol)
   Genes: WP_143333110.1

11. 2 Methylprop 2 enoyl CoA  2 Methylbut 2 enoyl CoA, EC 4.2.1.17
   H2O + Trans-2-Methylbut-2-enoyl-CoA <-> (S)-3-Hydroxy-2-methylbutyryl-CoA  (cytosol)

12. 3 hydroxyacyl CoA dehydrogenase  2 Methylacetoacetyl CoA, EC 1.1.1.178, 1.1.1.35
   Nicotinamide adenine dinucleotide + (S)-3-Hydroxy-2-methylbutyryl-CoA <-> H+ + Nicotinamide adenine dinucleotide - reduced + 2-Methyl-3-acetoacetyl-CoA  (cytosol)

13. 2-Methylacetyl-CoA thiolase, EC 2.3.1.9, 2.3.1.16
   Coenzyme A + 2-Methyl-3-acetoacetyl-CoA -> Acetyl-CoA + Propanoyl-CoA  (cytosol)
   Genes: WP_143333907.1

14. Acetyl-CoA C-acetyltransferase, EC 2.3.1.9
   2 Acetyl-CoA <-> Acetoacetyl-CoA + Coenzyme A  (cytosol)
   Genes: WP_143333054.1 or WP_143333907.1

15. 3-hydroxyacyl-CoA dehydrogenase (acetoacetyl-CoA), EC 1.1.1.35
   Acetoacetyl-CoA + H+ + Nicotinamide adenine dinucleotide - reduced <-> (S)-3-Hydroxybutanoyl-CoA + Nicotinamide adenine dinucleotide  (cytosol)
   Genes: WP_112778781.1

16. 3-hydroxyacyl-CoA dehydratase (3-hydroxybutanoyl-CoA), EC 4.2.1.55, 4.2.1.150, 4.2.1.17
   (S)-3-Hydroxybutanoyl-CoA <-> Crotonoyl-CoA + H2O  (cytosol)
   Genes: WP_112778781.1

17. Acetyl-CoA carboxylase, EC 6.4.1.2
   Acetyl-CoA + ATP + Bicarbonate -> ADP + H+ + Malonyl-CoA + Phosphate  (cytosol)
   Genes: WP_112779027.1 or WP_143333039.1 or (WP_112779027.1 and WP_143333038.1) or (WP_112779027.1 and WP_143333039.1) or (WP_112779026.1 and WP_112779027.1 and WP_143333039.1) or (WP_112779027.1 and WP_143333038.1 and WP_143333039.1)

18. N-acetylglutamate synthase, EC 2.3.1.1
   Acetyl-CoA + L-Glutamate -> N-Acetyl-L-glutamate + Coenzyme A + H+  (cytosol)

19. Homoserine O trans acetylase, EC 2.3.1.31
   Acetyl-CoA + L-Homoserine <-> Coenzyme A + O Acetyl L homoserine  (cytosol)
   Genes: WP_112789263.1 or WP_143333006.1

20. Serine O-acetyltransferase, EC 2.3.1.30
   Acetyl-CoA + L-Serine <-> O-Acetyl-L-serine + Coenzyme A  (cytosol)
   Genes: WP_077862601.1

21. Propionyl-CoA carboxylase, EC 6.4.1.3
   ATP + Bicarbonate + Propanoyl-CoA -> ADP + H+ + (S)-Methylmalonyl-CoA + Phosphate  (cytosol)

22. Fumarase, EC 4.2.1.2
   Fumarate + H2O <-> L-Malate  (cytosol)
   Genes: WP_143332983.1

23. Glycine hydroxymethyltransferase, reversible, EC 2.1.2.1
   L-Serine + 5,6,7,8-Tetrahydrofolate <-> Glycine + H2O + 5,10-Methylenetetrahydrofolate  (cytosol)
   Genes: WP_143333505.1

24. Glycine Cleavage System, EC 1.8.1.4, 2.1.2.10, 1.4.4.2
   Glycine + Nicotinamide adenine dinucleotide + 5,6,7,8-Tetrahydrofolate -> CO2 + 5,10-Methylenetetrahydrofolate + Nicotinamide adenine dinucleotide - reduced + Ammonium  (cytosol)
   Genes: WP_077862299.1 or WP_111950707.1 or (WP_143333137.1 and WP_143333372.1 and WP_143333373.1 and WP_143333374.1) or (WP_111950707.1 and WP_143333137.1 and WP_143333372.1 and WP_143333373.1 and WP_143333374.1)

25. Phosphoribosylglycinamide synthase, EC 6.3.4.13
   ATP + Glycine + 5-Phospho-beta-D-ribosylamine <-> ADP + N1-(5-Phospho-D-ribosyl)glycinamide + H+ + Phosphate  (cytosol)

26. Glutamine phosphoribosyldiphosphate amidotransferase, EC 2.4.2.14
   L-Glutamine + H2O + 5-Phospho-alpha-D-ribose 1-diphosphate -> L-Glutamate + Diphosphate + 5-Phospho-beta-D-ribosylamine  (cytosol)

27. Isoleucine transaminase, EC 2.6.1.42
   2-Oxoglutarate + L-Isoleucine <-> (S)-3-Methyl-2-oxopentanoate + L-Glutamate  (cytosol)
   Genes: WP_143333687.1

28. Phenylalanine transaminase, EC 2.6.1.42, 2.6.1.1, 2.6.1.57, 2.6.1.58, 2.6.1.5, 2.6.1.9
   2-Oxoglutarate + L-Phenylalanine <-> L-Glutamate + Phenylpyruvate  (cytosol)

29. Valine transaminase, EC 2.6.1.42, 2.6.1.6
   2-Oxoglutarate + L-Valine <-> 3-Methyl-2-oxobutanoate + L-Glutamate  (cytosol)
   Genes: WP_143333687.1

30. Hexokinase (D-glucose:ATP), EC 2.7.1.1, 2.7.1.2
   ATP + D-Glucose -> ADP + D-Glucose 6-phosphate + H+  (cytosol)
   Genes: WP_111949162.1 or WP_112767945.1 or WP_143333737.1

31. Phosphoglucomutase, EC 5.4.2.5, 5.4.2.8, 5.4.2.2
   D-Glucose 1-phosphate <-> D-Glucose 6-phosphate  (cytosol)
   Genes: WP_004636952.1

32. Hydroxypyruvate reductase (NADH), EC 1.1.1.81, 1.1.1.29, 1.1.1.26
   H+ + Hydroxypyruvate + Nicotinamide adenine dinucleotide - reduced -> (R)-Glycerate + Nicotinamide adenine dinucleotide  (cytosol)
   Genes: WP_143333018.1

33. Glycerate kinase, EC 2.7.1.31
   ATP + (R)-Glycerate -> 3-Phospho-D-glycerate + ADP + H+  (cytosol)
   Genes: WP_143333127.1

34. Phosphoglycerate kinase, EC 2.7.2.3
   3-Phospho-D-glycerate + ATP <-> 3-Phospho-D-glyceroyl phosphate + ADP  (cytosol)
   Genes: WP_077862160.1

35. Glyceraldehyde-3-phosphate dehydrogenase, EC 1.2.1.59, 1.2.1.12
   Glyceraldehyde 3-phosphate + Nicotinamide adenine dinucleotide + Phosphate <-> 3-Phospho-D-glyceroyl phosphate + H+ + Nicotinamide adenine dinucleotide - reduced  (cytosol)
   Genes: WP_004634496.1

36. Phosphoglycerate mutase, EC 5.4.2.11, 5.4.2.1, 5.4.2.12
   D-Glycerate 2-phosphate <-> 3-Phospho-D-glycerate  (cytosol)
   Genes: WP_111949258.1

37. Glycerate kinase, EC 2.7.1.165, 2.7.1.31
   ATP + (R)-Glycerate -> D-Glycerate 2-phosphate + ADP + H+  (cytosol)
   Genes: WP_143333127.1

38. Enolase, EC 4.2.1.11
   D-Glycerate 2-phosphate <-> H2O + Phosphoenolpyruvate  (cytosol)
   Genes: WP_004634487.1

39. 3-phosphoshikimate 1-carboxyvinyltransferase, EC 2.5.1.19
   Phosphoenolpyruvate + Shikimate 5-phosphate <-> 5-O-(1-Carboxyvinyl)-3-phosphoshikimate + Phosphate  (cytosol)

40. Chorismate synthase, EC 4.2.3.5
   5-O-(1-Carboxyvinyl)-3-phosphoshikimate -> Chorismate + Phosphate  (cytosol)

41. Chorismate mutase, EC 5.4.99.5
   Chorismate -> Prephenate  (cytosol)

42. Prephenate dehydratase, EC 4.2.1.51, 4.2.1.91
   H+ + Prephenate -> CO2 + H2O + Phenylpyruvate  (cytosol)

43. Pyruvate kinase, EC 2.7.1.40
   ADP + H+ + Phosphoenolpyruvate -> ATP + Pyruvate  (cytosol)
   Genes: WP_004635767.1

44. 1-deoxy-D-xylulose 5-phosphate synthase, EC 2.2.1.7
   Glyceraldehyde 3-phosphate + H+ + Pyruvate -> CO2 + 1-deoxy-D-xylulose 5-phosphate  (cytosol)

45. 1-deoxy-D-xylulose reductoisomerase, EC 1.1.1.267
   1-deoxy-D-xylulose 5-phosphate + H+ + Nicotinamide adenine dinucleotide phosphate - reduced -> 2-C-methyl-D-erythritol 4-phosphate + Nicotinamide adenine dinucleotide phosphate  (cytosol)

46. 2-C-methyl-D-erythritol 4-phosphate cytidylyltransferase, EC 2.7.7.60
   2-C-methyl-D-erythritol 4-phosphate + CTP + H+ -> 4-(cytidine 5'-diphospho)-2-C-methyl-D-erythritol + Diphosphate  (cytosol)

47. 4-(cytidine 5'-diphospho)-2-C-methyl-D-erythritol kinase, EC 2.7.1.148
   4-(cytidine 5'-diphospho)-2-C-methyl-D-erythritol + ATP -> 2-phospho-4-(cytidine 5'-diphospho)-2-C-methyl-D-erythritol + ADP + H+  (cytosol)

48. 2-C-methyl-D-erythritol 2,4-cyclodiphosphate synthase, EC 4.6.1.12
   2-phospho-4-(cytidine 5'-diphospho)-2-C-methyl-D-erythritol -> 2-C-methyl-D-erythritol 2,4-cyclodiphosphate + CMP  (cytosol)

49. L-lactate dehydrogenase, EC 1.1.1.27
   L-Lactate + Nicotinamide adenine dinucleotide <-> H+ + Nicotinamide adenine dinucleotide - reduced + Pyruvate  (cytosol)
   Genes: WP_004635074.1

50. Pyruvate dehydrogenase, EC 1.2.4.1, 1.2.1.-, 1.2.1.51, 2.3.1.12, 1.8.1.4
   Coenzyme A + Nicotinamide adenine dinucleotide + Pyruvate -> Acetyl-CoA + CO2 + Nicotinamide adenine dinucleotide - reduced  (cytosol)
   Genes: WP_143333137.1 or (WP_004635707.1 and WP_111950218.1 and WP_143333583.1) or (WP_004635706.1 and WP_004635707.1 and WP_111950218.1 and WP_143333583.1)

51. Inositol 2-dehydrogenase, EC 1.1.1.18
   Myo-Inositol + Nicotinamide adenine dinucleotide -> H+ + Nicotinamide adenine dinucleotide - reduced + 2-Inosose  (cytosol)
   Genes: WP_143333912.1

52. Mevalonate kinase  atp, EC 2.7.1.36
   ATP + R Mevalonate -> ADP + H+ + R 5 Phosphomevalonate  (cytosol)
   Genes: WP_111973617.1

53. Phosphomevalonate kinase, EC 2.7.4.2
   ATP + R 5 Phosphomevalonate -> ADP + R 5 Diphosphomevalonate  (cytosol)
   Genes: WP_143333666.1

54. Diphosphomevalonate decarboxylase, EC 4.1.1.33
   ATP + R 5 Diphosphomevalonate -> ADP + CO2 + Isopentenyl diphosphate + Phosphate  (cytosol)
   Genes: WP_143333665.1

55. Dimethylallyltranstransferase, EC 2.5.1.1
   Dimethylallyl diphosphate + Isopentenyl diphosphate -> Geranyl diphosphate + Diphosphate  (cytosol)
   Genes: WP_143333481.1

56. Geranyltranstransferase, EC 2.5.1.10
   Geranyl diphosphate + Isopentenyl diphosphate -> Farnesyl diphosphate + Diphosphate  (cytosol)
   Genes: WP_143333481.1

57. Isopentenyl-diphosphate D-isomerase, EC 5.3.3.2
   Isopentenyl diphosphate <-> Dimethylallyl diphosphate  (cytosol)
   Genes: WP_143332973.1 or WP_143333667.1

58. 6-phosphogluconolactonase, EC 3.1.1.31
   6-phospho-D-glucono-1,5-lactone + H2O -> 6-Phospho-D-gluconate + H+  (cytosol)
   Genes: WP_143333080.1

59. Phosphogluconate dehydrogenase, EC 1.1.1.351, 1.1.1.44
   6-Phospho-D-gluconate + Nicotinamide adenine dinucleotide phosphate -> CO2 + Nicotinamide adenine dinucleotide phosphate - reduced + D-Ribulose 5-phosphate  (cytosol)
   Genes: WP_143333478.1

60. Ribulose 5-phosphate 3-epimerase, EC 5.1.3.1
   D-Ribulose 5-phosphate <-> D-Xylulose 5-phosphate  (cytosol)
   Genes: WP_143333289.1

61. Transketolase, EC 2.2.1.1
   D-Erythrose 4-phosphate + D-Xylulose 5-phosphate <-> D-Fructose 6-phosphate + Glyceraldehyde 3-phosphate  (cytosol)
   Genes: WP_143333540.1

62. Mannose-6-phosphate isomerase, EC 5.3.1.8
   D-Mannose 6-phosphate <-> D-Fructose 6-phosphate  (cytosol)
   Genes: WP_143333032.1

63. Transaldolase, EC 2.2.1.2
   Glyceraldehyde 3-phosphate + Sedoheptulose 7-phosphate <-> D-Erythrose 4-phosphate + D-Fructose 6-phosphate  (cytosol)
   Genes: WP_112788900.1 or WP_143333124.1

64. Triose-phosphate isomerase, EC 5.3.1.1
   Dihydroxyacetone phosphate <-> Glyceraldehyde 3-phosphate  (cytosol)
   Genes: WP_077863339.1 or WP_143333117.1

65. Phosphoglycolate phosphatase, EC 3.1.3.18
   2-Phosphoglycolate + H2O -> Glycolate + Phosphate  (cytosol)
   Genes: WP_143333608.1

66. Phosphomannomutase, EC 5.4.2.8
   D-Mannose 1-phosphate <-> D-Mannose 6-phosphate  (cytosol)
   Genes: WP_143333311.1

67. Sulfate adenylyltransferase, EC 2.7.7.4
   ATP + H+ + Sulfate -> Adenosine 5'-phosphosulfate + Diphosphate  (cytosol)
   Genes: WP_004635545.1

68. Shikimate kinase, EC 2.7.1.71
   ATP + Shikimate -> ADP + H+ + Shikimate 5-phosphate  (cytosol)

69. L-threonine deaminase, EC 4.3.1.19
   L-Threonine -> 2-Oxobutanoate + Ammonium  (cytosol)

70. Alcohol dehydrogenase  reverse rxn  acetaldehyde   ethanol, EC 1.1.1.71, 1.1.1.1
   Acetaldehyde + H+ + Nicotinamide adenine dinucleotide - reduced -> Ethanol + Nicotinamide adenine dinucleotide  (cytosol)
   Genes: WP_111952043.1

71. Alcohol dehydrogenase (ethanol), EC 1.1.1.71, 1.1.1.1
   Ethanol + Nicotinamide adenine dinucleotide <-> Acetaldehyde + H+ + Nicotinamide adenine dinucleotide - reduced  (cytosol)
   Genes: WP_111952043.1

Genes: WP_143333054.1, WP_143333907.1, WP_112779027.1, WP_143333039.1, WP_143333038.1, WP_112779026.1, WP_143333712.1, WP_143333461.1, WP_004635009.1, WP_143333661.1, WP_111950218.1, WP_111952043.1, WP_112778765.1, WP_143333481.1, WP_143333665.1, WP_112778781.1, WP_004634487.1, WP_143332983.1, WP_004634496.1, WP_143333505.1, WP_143333127.1, WP_077862299.1, WP_111950707.1, WP_143333137.1, WP_143333372.1, WP_143333373.1, WP_143333374.1, WP_143333478.1, WP_111949162.1, WP_112767945.1, WP_143333737.1, WP_143333018.1, WP_112789263.1, WP_143333006.1, WP_143333687.1, WP_143333912.1, WP_143332973.1, WP_143333667.1, WP_004635074.1, WP_143333032.1, WP_111973617.1, WP_143333110.1, WP_004635707.1, WP_143333583.1, WP_004635706.1, WP_004636952.1, WP_077862160.1, WP_143333080.1, WP_143333608.1, WP_111949258.1, WP_143333311.1, WP_143333666.1, WP_004635767.1, WP_143333289.1, WP_004635545.1, WP_077862601.1, WP_112788900.1, WP_143333124.1, WP_143333540.1, WP_077863339.1, WP_143333117.1

Subsystem: Biosynthesis of antibiotics - Dolosigranulum pigrum